Pathway figure: Estradiol action on hypothalamic cells
Paper: Neuroprogesterone: key to estrogen positive feedback?. Paul Micevych, et al. Brain Res Rev. ;57(2):470-480. PMC2647997, Figure 6

Caption: A model of estradiol action on hypothalamic cells involved in the regulation of the LH surge. Circulating estradiol acts on both neurons and astrocytes. The astrocyte has been expanded to illustrate the potential intracellular pathway of estradiol signaling that regulates progesterone (PROG) synthesis. Estradiol acts on membrane estrogen receptors (ER); both ERα and ERβ have been reported in astrocyte membranes (). Activated ER increase [Ca2+]i by interacting with metabotropic glutamate receptor type 1a (mGluR1a) to initiate the phospholipase C (PLC)/ inositol triphosphate receptor (IP3R) mediated increase in [Ca2+]i. The source of the elevated [Ca2+]i is the smooth endoplasmic reticulum (sER). Estradiol-induced release of Ca2+ was mimicked with thapsigargin. Calcium may activate protein kinase A (PKA) and/or protein kinase C (PKC) phosphorylate StAR. StAR mediated transport of cholesterol (CHOL) through the mitochondrial intermembrane space is the rate limiting step of steroidogenesis. In the inner mitochondrial membrane, cholesterol (CHOL) is converted to pregnenolone (PREG) by cytochrome P450side chain cleavage enzyme (P450scc). PREG is converted to PROG in the sER via the action of 3β-hydroxysteroid dehydrogenase isomerase (3β-HSD) and diffuses out of the astrocyte to encounter estradiol induced PROG receptors (PR) in neurons. PR expressing neurons mediate the environmental and circadian signals to neurons stimulating GnRH. GnRH release in the median eminence in turn initiates the LH surge release from anterior pituitary gonadotrophs (modified from ().
